Organism: Homo sapiens
Source: CORUM
Cell line: HeLa cells; in vitro
Purification: affinity chromatography technology
Reference: PMID 12080050

Subunits (2):
- IPO7 (importin 7): Importin-7
- KPNB1 (karyopherin subunit beta 1): Importin subunit beta-1

Complex: IPO7-KPNB1 complex
The IPO7-KPNB1 complex binds its substrates H1 histone and ribosomal proteins rpL4 and rpL6 only in the absence of RanGTP, i.e. in the cytoplasm, and release them upon interaction with RanGTP which should happen in the nucleus where the RanGTP concentration is predicted to be high.
Synonyms: Importin-RANBP7 complex
Functions: nucleus; cytoplasm; protein import into nucleus
